EC 6.2.1.27: 4-hydroxybenzoate--CoA ligase

Reaction catalysed:
- 4-hydroxybenzoate + ATP + CoA = 4-hydroxybenzoyl-CoA + AMP + diphosphate
Other names: 4-hydroxybenzoate-CoA synthetase; 4-hydroxybenzoyl-CoA ligase
Class: Ligases (EC 6.-.-.-) > Forming carbon-sulfur bonds (EC 6.2.-.-) > Acid--thiol ligases (EC 6.2.1.-)
Rhea reactions: 4-hydroxybenzoate + ATP + CoA = 4-hydroxybenzoyl-CoA + AMP + diphosphate (RHEA:23116)
Cofactors recorded on its proteins: Mg(2+) (1)

Swiss-Prot proteins (3 in 3 organisms):
- Arabidopsis thaliana (Mouse-ear cress): 4CLL6 (Q84P24)
- Rhodopseudomonas palustris (strain ATCC BAA-98 / CGA009): hbaA (Q53005)
- Thauera aromatica: hcl (Q9AJS8)
